iCN718: TYR transport
Organism: Acinetobacter baumannii AYE
2 reactions and 3 genes.

1. L-tyrosine transport
   L-Tyrosine [extracellular space] => L-Tyrosine [cytosol]
   MetaNetX MNXR105002

2. L tyrosine reversible transport via proton symport
   H+ [extracellular space] + L-Tyrosine [extracellular space] => H+ [cytosol] + L-Tyrosine [cytosol]
   Genes: ABAYE_RS05610 or ABAYE_RS00900 or ABAYE_RS04155
   Rhea 28876, 28875; MetaNetX MNXR105003